SLC1A5 (solute carrier family 1 (neutral amino acid transporter), member 5)
Signalling relations curated in SPIKE. Organism: Homo sapiens.

- Interacts with: TNFRSF1B (Y2H) [PMID 14743216, 17145710]; TNFRSF1A (Y2H) [PMID 14743216, 17145710]; NEK6 (Y2H) [PMID 17145710, 17353931]; HLA-B (Y2H) [PMID 17145710, 17353931]; TBC1D17 (IP) [PMID 16169070]; MPDU1 (Y2H) [PMID 17145710, 17353931]; LGALS9 (IP) [PMID 17353931]; GSTK1 (Y2H) [PMID 17145710, 17353931]; MAP3K1 (Y2H) [PMID 14743216, 17145710]